MNXR143881: sesaminol 2-O-gentiobioside 1,2-glucosyltransferase

Reaction: UDP + (+)-sesaminol 2-O-beta-D-glucosyl (1->2)-O-[beta-D-glucosyl (1->6)]-beta-D-glucoside + H(+) = sesaminol 2-O-beta-D-gentiobioside + UDP-alpha-D-glucose
Mass and charge balanced.
Compounds:
- UDP (MNXM1102128; chebi:58223), C9H11N2O12P2, charge -3, SMILES O=C1C=CN([C@@H]2O[C@H](COP(=O)([O-])OP(=O)([O-])[O-])[C@@H](O)[C@H]2O)C(=O)N1
- (+)-sesaminol 2-O-beta-D-glucosyl (1->2)-O-[beta-D-glucosyl (1->6)]-beta-D-glucoside (MNXM114568; metacycM:CPD-14840), C38H48O22, charge 0, SMILES OC[C@H]1O[C@@H](OC[C@H]2O[C@@H](OC3=CC4=C(C=C3[C@H]3OC[C@H]5[C@@H]3CO[C@@H]5C3=CC=C5OCOC5=C3)OCO4)[C@H](O[C@@H]3O[C@H](CO)[C@@H](O)[C@H](O)[C@H]3O)[C@@H](O)[C@@H]2O)[C@H](O)[C@@H](O)[C@@H]1O
- H(+) (MNXM1; mnx:PROTON), H, charge 1, SMILES [H+]
- sesaminol 2-O-beta-D-gentiobioside (MNXM114387; chebi:145785), C32H38O17, charge 0, SMILES OC[C@H]1O[C@@H](OC[C@H]2O[C@@H](OC3=CC4=C(C=C3[C@H]3OC[C@H]5[C@@H]3CO[C@@H]5C3=CC5=C(C=C3)OCO5)OCO4)[C@H](O)[C@@H](O)[C@@H]2O)[C@H](O)[C@@H](O)[C@@H]1O
- UDP-alpha-D-glucose (MNXM1364019; chebi:58885), C15H22N2O17P2, charge -2, SMILES O=C1C=CN([C@@H]2O[C@H](COP(=O)([O-])OP(=O)([O-])O[C@H]3O[C@H](CO)[C@@H](O)[C@H](O)[C@H]3O)[C@@H](O)[C@H]2O)C(=O)N1
EC numbers: 2.4.1

The same reaction in each source database:
- MetaCyc RXN-13820 (sesaminol 2-O-gentiobioside 1,2-glucosyltransferase): UDP-alpha-D-glucose + (+)-sesaminol 2-O-beta-D-gentiobioside => (+)-sesaminol 2-O-beta-D-glucosyl (1->2)-O-[beta-D-glucosyl (1->6)]-beta-D-glucoside + UDP + H+
- ModelSEED rxn47887 (sesaminol 2-O-gentiobioside 1,2-glucosyltransferase): UDP-glucose + (+)-sesaminol 2-O-beta-D-gentiobioside = UDP + (+)-sesaminol 2-O-beta-D-glucosyl (1->2)-O-[beta-D-glucosyl (1->6)]-beta-D-glucoside
